Reaction catalysed:
- (+)-thujan-3-ol + NADP(+) = (+)-thujan-3-one + NADPH + H(+)
- (+)-thujan-3-ol + NAD(+) = (+)-thujan-3-one + NADH + H(+)
Rhea reactions: (+)-thujan-3-ol + NADP(+) = (+)-thujan-3-one + NADPH + H(+) (RHEA:32339); (+)-thujan-3-ol + NAD(+) = (+)-thujan-3-one + NADH + H(+) (RHEA:32343)

This is EC 1.1.1.323, (+)-thujan-3-ol dehydrogenase.
Other names: D-3-thujanol dehydrogenase
Class: Oxidoreductases (EC 1.-.-.-) > Acting on the CH-OH group of donors (EC 1.1.-.-) > With NAD(+) or NADP(+) as acceptor (EC 1.1.1.-)
Comments:
- Isolated from the plant Tanacetum vulgare (tansy).
- NADH is preferred to NADPH.
